2-hydroxy-5-nitro-6-oxohepta-2,4-dienoate (cpd25577) in ModelSEED biochemistry

formula C7H6NO6, charge -1, mass 201.0; SMILES CC(=O)/C(=C\C=C(\O)C(=O)[O-])[N+](=O)[O-]; InChIKey SAODYNZARMXJOU-BUSIMMOISA-M

Synonyms: 2-hydroxy-5-nitro-6-oxohepta-2,4-dienoic acid; HNOHA

MetaCyc CPD-9143

Formed in:
- O2 + 3-methyl-4-nitrocatechol => H+ + 2-hydroxy-5-nitro-6-oxohepta-2,4-dienoate (rxn25173)
Consumed in:
- H2O + 2-hydroxy-5-nitro-6-oxohepta-2,4-dienoate => Acetate + H+ + 2-hydroxy-5-nitropenta-2,4-dienoate (rxn25174)